Pathway figure: Folate-mediated 1-carbon metabolism
Paper: One-Carbon Metabolism–Genome Interactions in Folate-Associated Pathologies. Patrick J. Stover. J Nutr. 2009 Dec;139(12):2402-2405. PMC2777484, FIGURE 1
Automatic matches of the figure's words to Homo sapiens gene names (unchecked): DHFR, SHMT1, TYMS

Caption: Folate-mediated 1-carbon metabolism. Folate-activated 1-carbons are utilized in the synthesis of purines and thymidylate (dTMP) and in the methylation of homocysteine to methionine. Methionine can be converted to a methyl donor through its adenosylation to S-adenosylmethionine (AdoMet). Mitochondrial-derived formate traverses to the cytoplasm, where it is incorporated into the folate-activated 1-carbon pool. Nuclear folate metabolism occurs through the SUMO-dependent import of the de novo thymidylate synthase pathway from the cytoplasm to the nucleus (,). SHMT isozymes are present in each of these 3 compartments and function to generate single carbons from the hydroxymethyl group of serine in the form of 5,10-methylene-THF. The 1-carbon unit is labeled in bold. MTHFD1, methylenetetrahydrofolate dehydrogenase; MTR, methionine synthase; MTHFR, methylenetetrahydrofolate reductase; SHMT1, cytoplasmic serine hydroxymethyltransferase; TYMS, thymidylate synthase; DHFR, dihydrofolate reductase.
